Man7GlcNAc2-protein-A123B3 (cpd36338) in ModelSEED biochemistry

formula C62H103N4O47R2, charge 1; SMILES *[NH2+][C@@H](CC(=O)N[C@@H]1O[C@H](CO)[C@@H](O[C@@H]2O[C@H](CO)[C@@H](O[C@@H]3O[C@H](CO[C@H]4O[C@H](CO[C@H]5O[C@H](CO)[C@@H](O)[C@H](O)[C@@H]5O)[C@@H](O)[C@H](O[C@H]5O[C@H](CO)[C@@H](O)[C@H](O)[C@@H]5O)[C@@H]4O)[C@@H](O)[C@H](O[C@H]4O[C@H](CO)[C@@H](O)[C@H](O)[C@@H]4O[C@H]4O[C@H](CO)[C@@H](O)[C@H](O)[C@@H]4O[C@H]4O[C@H](CO)[C@@H](O)[C@H](O)[C@@H]4O)[C@@H]3O)[C@H](O)[C@H]2NC(C)=O)[C@H](O)[C@H]1NC(C)=O)C(*)=O

Synonyms: Man7(GlcNAc)2-[protein] (isomer 7A1,2,3B3); N(4)-(alpha-D-Man-(1->2)-alpha-D-Man-(1->2)-alpha-D-Man-(1->3)-[alpha-D-Man-(1->3)-[alpha-D-Man-(1->6)]-alpha-D-Man-(1->6)]-beta-D-Man-(1->4)-beta-D-GlcNAc-(1->4)-beta-D-GlcNAc)-L-Asn residue; a [(mannosyl)7(N-acetylglucosaminyl)2]-L-asparaginyl-[protein] (isomer 7A1,2,3B3); an alpha-D-Man-(1->2)-alpha-D-Man-(1->2)-alpha-D-Man-(1->3)-[alpha-D-Man-(1->2)-alpha-D-Man-(1->3)-[alpha-D-Man-(1->6)]-alpha-D-Man-(1->6)]-beta-D-Man-(1->4)-beta-D-GlcNAc-(1->4)-beta-D-GlcNAc-1-L-asparaginyl-[protein]

MetaCyc Man7GlcNAc2-protein-A123B3; ChEBI 139499

Formed in:
- H2O + Man8GlcNAc2-protein-A123B13 <=> beta-D-Mannose + Man7GlcNAc2-protein-A123B3 (rxn44570, EC 3.2.1.at)
Consumed in:
- H2O + Man7GlcNAc2-protein-A123B3 <=> beta-D-Mannose + Man6GlcNAc2-protein-A123 (rxn46428)